A pathway in Homo sapiens.

Interactions (the order is not curated; it follows the arrows of the diagram):
1. STK4 (MST1) {P at Thr183} binds SGMS1
2. STK4 (MST1) {P at Thr183} binds LATS1 {P at Thr1079} (bound by NF2)
3. LATS1 {P at Thr1079} -| WWTR1 {P at Ser89}:YAP1 {P at Thr83, P at Ser127, P at Tyr407} complex (bound by NF2 {P at Ser518})
4. WWTR1 {P at Ser89}:YAP1 {P at Thr83, P at Ser127, P at Tyr407} complex binds (TEAD2, TEAD3, TEAD4, TEAD1) (inhibited by (CDH1, CTNNB1, CTNNA1))
5. (MAP4K2, MAP4K5, MAP4K3, MAP4K4, MAP4K1) binds LATS1 {P at Thr1079} (bound by NF2)
6. YWHAQ -| WWTR1 {P at Ser89}:YAP1 {P at Thr83, P at Ser127, P at Tyr407} complex (modified by a-catenin)
7. (ITGB5, ITGB7, ITGB8, ITGB6, ITGB4, ITGB3, ITGB2, ITGB1) binds (PAK1, PAK2, PAK3, PAK4, PAK5, PAK6)
8. (ITGB5, ITGB7, ITGB8, ITGB6, ITGB4, ITGB3, ITGB2, ITGB1) binds SRC (inhibited by a-catenin)
9. (ITGB5, ITGB7, ITGB8, ITGB6, ITGB4, ITGB3, ITGB2, ITGB1) binds (MAPK10, MAPK8, MAPK9)
10. (PAK1, PAK2, PAK3, PAK4, PAK5, PAK6) -| NF2 {P at Ser518}
11. SRC binds WWTR1 {P at Ser89}:YAP1 {P at Thr83, P at Ser127, P at Tyr407} complex
12. (MAPK10, MAPK8, MAPK9) binds LIMD1
13. LIMD1 -| LATS1 {P at Thr1079} (bound by CTNNA1)

Also drawn, without a connecting line: ACTA1; CDH1; ACTA2; ACTB; CTNNB1; ACTC1; ACTG1; ACTG2

Genes and proteins (46): ACTA1, ACTA2, MAPK10, STK3, PAK1, PAK2, PAK3, PAK4, PAK5, PAK6, SAV1, TEAD2, TEAD3, TEAD4, WWTR1, ITGB5, YWHAQ, MAPK8, ACTC1, MAP4K2, SRC, ACTB, ITGB7, YAP1, ACTG2, ITGB8, ITGB6, CDH1, MAP4K5, SGMS1, ITGB4, MAP4K3, TEAD1, ITGB3, ITGB2, ACTG1, LATS1, ITGB1, LIMD1, NF2, MAP4K4, MST1, MAP4K1, MAPK9, CTNNB1, CTNNA1

Pathway name: Mechanoregulation and pathology of YAP/TAZ via Hippo and non-Hippo mechanisms
Homo sapiens pathway, WikiPathways WP4534
Classified as: mechanotransduction pathway; cancer; Hippo signaling pathway

Mechanoregulation and pathology of YAP/TAZ via Hippo and non-Hippo mechanisms.
This pathway was created based on figure 2 from Dobrokhotov et al. Phosphorylation sites were added based on information from PhosphoSitePlus (R), www.phosphosite.org.

Diagram labels: AJ complex; Nucleoplasm; Cytoplasm
Notes on components:
- LATS1 {P at Thr1079}: LATS1/2MAP4Ks
References:
- Dobrokhotov O et al. (2018) Mechanoregulation and pathology of YAP/TAZ via Hippo and non-Hippo mechanisms. Clin Transl Med. PMID 30101371
- Hornbeck PV et al. (2015) PhosphoSitePlus, 2014: mutations, PTMs and recalibrations. Nucleic Acids Res. PMID 25514926